Data on one enzyme class from the literature (BRENDA)
Reaction: carminate + O2 = 3'-dehydrocarminate + H2O2

Kumano, T.; Hori, S.; Watanabe, S.; Terashita, Y.; Yu, H.Y.; Hashimoto, Y.; Senda, T.; Senda, M.; Kobayashi, M. FAD-dependent C-glycoside-metabolizing enzymes in microorganisms Screening, characterization, and crystal structure analysis (2021), Proc. Natl. Acad. Sci. USA, 118, e2106580118 .
Organisms: Microbacterium sp. 5-2b
Natural substrates and products: carminate + O2 -> 3'-dehydrocarminate + H2O2 (initial enzyme for carminic acid metabolism)
Substrates and products: carminate + O2 -> 3'-dehydrocarminate + H2O2; homoorientin + O2 -> 3'-keto-homoorientin + H2O2; isovitexin + O2 -> 3'-keto-isovitexin + H2O2; mangiferin + O2 -> 3'-keto-magniferin + H2O2; the enzyme alsoshows broad substrate specificities toward O-glycosides, the specific activities are 100 to 1000 times lower than those of C-glycosides. No activity with D-glucose or C8-glycosylated flavonoids
Cofactors: FAD (flavoprotein. One FAD would bind one CarA monomer)
Inhibitors (-): (NH4)2S2O8 (1 mM, 50% inhibition); Al2+ (1 mM, 88% inhibition); aminoguanidine (1 mM, 9% inhibition); Ca2+ (1 mM, 64% inhibition); carminate (substrate inhibition); Co2+ (1 mM, 72% inhibition); Cu2+ (1 mM, 86% inhibition); diethyldithiocarbamate (1 mM, 11% inhibition); Fe2+ (1 mM, complete inhibition); Fe3+ (1 mM, 54% inhibition); Hg2+ (1 mM, complete inhibition); KCN (1 mM, 23% inhibition); 5,5'-dithio-bis-2-nitrobenzoate, N-ethylmaleimide, and iodoacetate have no significant effect on activity; NaN3 (1 mM, 12% inhibition); p-chloromercuribenzoate (1 mM, 58% inhibition); Pb2+ (1 mM, 42% inhibition); phenazine methosufate (1 mM, 9% inhibition); phenylhydrazine (1 mM, 11% inhibition); Sr2+ (1 mM, 89% inhibition); Zn2+ (1 mM, 74% inhibition)
Ki: 0.7 mM for carminate (pH 8.0, 28°C)
KM: 0.019 mM for carminate (pH 8.0, 28°C)
kcat: 4.3 s-1 for carminate (pH 8.0, 28°C)
Specific activity: 19.9 µmol/min/mg (pH 8.0, 28°C)
Function: metabolism (the enzyme plays a crucial role in the metabolism of C-glycosides)
Variants: H429A (inactive mutant enzyme)
Subunits: monomer (1 * 50000, SDS-PAGE); monomer (1 * 52300, calculated from sequence)
Molecular weight: 54900 Da (gel filtration)
pH optimum: 7.6-8.4
pH range: 6.5-10 (pH 6.5: about 75% of maximal activity, pH 10.0: about 50% of maximal activity)
Temperature optimum: 30-40 °C
Temperature range: 20-50 °C (20°C: about 20% of maximal activity, 50°C: about 15% of maximal activity)
pH stability: 4.2-11.4 (28°C, 10 min, stable)
Thermal stability: 30 °C (pH 8.0, 10 min, stable)
Crystal structure: hanging-drop vapor-diffusion method

Enzyme: EC 1.1.3.50: C-glycoside oxidase.
Class: Oxidoreductases > Acting on the CH-OH group of donors > With oxygen as acceptor
Synonyms: C-glycoside 3-oxidase, CarA
Kumano 2021, Names used: C-glycoside 3-oxidase; CarA